hsa-miR-449b-5p
Organism: Homo sapiens
Identifier: MIMAT0003327

Regulation collected from pathway and interaction resources:
- E2F1 (Transcription factor E2F1) induces transcription of hsa-miR-449b-5p [TransmiR; PMID 20046097, 21857159]
- CDK1 (Cyclin-dependent kinase 1) regulates transcription of hsa-miR-449b-5p [TransmiR; PMID 20046097]
- RB1 (Retinoblastoma-associated protein) regulates transcription of hsa-miR-449b-5p [TransmiR; PMID 20046097]